Regulon: SdaR regulon
Species: Pseudomonas syringae pv. tomato str. DC3000
Database: RegPrecise 3
Biological process: Glycerate utilization
Effector: D-glycerate
Regulator family: SdaR
Regulator locus tag: PSPTO3281
Regulog: SdaR - Pseudomonadaceae
Regulator type: Transcription factor
Regulation mode: activator
Size: 1 genes in 1 operons
Method: comparative genomics reconstruction; positions are relative to the first gene's start codon

Regulated operons:
Operon grtT
  Site: CGTTGTGCAATCACACAACA at -133 (score 5.3)
  grtT (PSPTO1906): Predicted D-glycerate transporter, MFS family
